Organisms with evidence: Arabidopsis thaliana
Source: PlantCyc 17.0

Steps:
1. spermine + dioxygen + H2O => spermidine + 3-aminopropanal + hydrogen peroxide (EC 1.5.3.17, 1.5.3.16)
   enzyme: spermine oxidase [Arabidopsis thaliana], encoded by PAO4 (AT1G65840); evidence: PMID 18703589. Note: The cDNA of Arabidopsis PAO4 was expressed in E. coli and purified. AtPAO4 is a flavoprotein. The recombinant enzyme was shown to specifically convert spermine to spermidine. No enzyme activity was detected with spermidine, putrescine, or N1-acetylspermine. AtPAO4 is the major PAO (polyamine oxidase) isoform expressed in Arabidopsis roots.
   enzyme: spermine oxidase [Arabidopsis thaliana], encoded by PAO1 (AT5G13700); evidence: PMID 16778015. Note: spermine oxidase (PAO) is a flavin adenine dinucleotide-dependent enzyme involved in polyamine catabolism. A database search within the Arabidopsis genome sequence showed the presence of a gene (PAO1) encoding a putative PAO with 45% amino acid sequence identity with the maize gene MPAO. The PAO1 cDNA was isolated and expressed in Escherichia coli. The recombinant protein was purified and was shown to be a flavoprotein able to oxidize spermine, norspermine, and N1-acetylspermine The enzyme has a substrate oxidation mode similar to that of animal SMOX-encoded PAOs (which produce 3-aminopropanal) and different from currently characterized plant polyamine oxidases, which produce propane-1,3-diamine (see polyamine oxidase (propane-1,3-diamine forming)).
   enzyme: spermine oxidase [Arabidopsis thaliana], encoded by PAO3 (AT3G59050); evidence: PMID 18583528. Note: The cDNA of Arabidopsis PAO3 was expressed in E. coli and purified. PAO3 is an FAD-containing polyamine oxidase (PAO). PAO3 oxidizes spermine and spermidine, but not putrescine. The substrate specificity was determined for the purified enzyme. It showed the following substrate preferences in vitro: spermidine > spermine > N1-acetylspermidine > N1-acetylspermine. The corresponding Kcat/Km for each substrate was determined as 6.12, 0.31, 0.042 and 0.01, respectively. Well-known PAO inhibitors guazatine and aminoguanidine were shown to inhibit the enzyme activity, with a Ki of 0.028 uM and 1.08 uM, respectively. Putrescine was also inhibitory, with a Ki of 61.5 uM.
2. spermidine + dioxygen + H2O => putrescine + 3-aminopropanal + hydrogen peroxide (EC 1.5.3.17)
   enzyme: spermidine oxidase [Arabidopsis thaliana], encoded by PAO3 (AT3G59050); evidence: PMID 18583528. Note: The cDNA of Arabidopsis PAO3 was expressed in E. coli and purified. PAO3 is an FAD-containing polyamine oxidase (PAO). PAO3 oxidizes spermine and spermidine, but not putrescine. The substrate specificity was determined for the purified enzyme. It showed the following substrate preferences in vitro: spermidine > spermine > N1-acetylspermidine > N1-acetylspermine. The corresponding Kcat/Km for each substrate was determined as 6.12, 0.31, 0.042 and 0.01, respectively. Well-known PAO inhibitors guazatine and aminoguanidine were shown to inhibit the enzyme activity, with a Ki of 0.028 uM and 1.08 uM, respectively. Putrescine was also inhibitory, with a Ki of 61.5 uM.

Genes (3): PAO4, PAO1, PAO3

This is the pathway spermine and spermidine degradation III

Identifier: PWY-6441
Pathway class: Spermine and Spermidine Degradation
Expected taxonomic range: Viridiplantae
References: PMID 18583528, 16406305

Summary:
General Background Polyamines are widespread in both prokaryotes and eukaryotes, with spermine, spermidine, and putrescine being the most abundant ones. Polyamines play important roles in cell growth and differentiation, in responses to abiotic stress such as potassium deficiency, osmotic shock, drought and salt stress, and in plant-pathogen interactions. In plants, polyamines can be degraded via two routes, the so-called terminal catabolic pathway and the back-conversion pathway. In both cases, H2O2 was produced as a by-product. In the terminal catabolic pathway, plant apoplastic polyamine oxidases (PAOs) oxidize spermine and spermidine to 1,3-diaminopropane, H2O2 and the corresponding aminoaldehydes. These compounds cannot be converted directly to other polyamines. Therefore, this route is referred to as the terminal catabolic pathway [PMID 16406305]. In the back-conversion pathway, polyamines are interconverted. The peroxisome-localized PAOs oxidize spermine to spermidine, and consequently oxidize spermidine to putrescine [PMID 18583528]. Putrescine can be further degraded by putrescine oxidase (see putrescine degradation IV). About This Pathway In the back-conversion pathway, unlike in mammals where acetyl-derivatives of spermine and spemidine are the best substrates of PAOs, the plant PAOs characterized so far act much better on spermine and/or spermidine than their acetyl-derivatives [PMID 18583528, 18703589, 16778015].
